Reactions recorded in ECMDB (Escherichia coli K-12 MG1655)

5-Hydroxyisourate + Water <=> 5-Hydroxy-2-oxo-4-ureido-2,5-dihydro-1H-imidazole-5-carboxylate (R06601)
D-Glucose + Ubiquinone-1 <=> Gluconolactone + Ubiquinol-8 (R06620)
Ecgonine methyl ester + Water <=> Ecgonine + Methanol (R06729)
Cadaverine + Water + Oxygen <=> 5-Aminopentanal + Ammonia + Hydrogen peroxide (R06740)
Hydrocinnamic acid + Oxygen + NADH + Hydrogen ion <=> cis-3-(Carboxy-ethyl)-3,5-cyclo-hexadiene-1,2-diol + NAD (R06782)
trans-Cinnamic acid + Oxygen + NADH + Hydrogen ion <=> cis-3-(3-Carboxyethenyl)-3,5-cyclohexadiene-1,2-diol + NAD (R06783)
cis-3-(Carboxy-ethyl)-3,5-cyclo-hexadiene-1,2-diol + NAD <=> 3-(2,3-Dihydroxyphenyl)propionic acid + NADH + Hydrogen ion (R06784)
cis-3-(3-Carboxyethenyl)-3,5-cyclohexadiene-1,2-diol + NAD <=> Trans-2,3-Dihydroxycinnamate + NADH + Hydrogen ion (R06785)
3-(3-Hydroxyphenyl)propanoic acid + Oxygen + NADH + Hydrogen ion <=> 3-(2,3-Dihydroxyphenyl)propionic acid + Water + NAD (R06786)
3-Hydroxycinnamic acid + Oxygen + NADH + Hydrogen ion <=> Trans-2,3-Dihydroxycinnamate + Water + NAD (R06787)
Trans-2,3-Dihydroxycinnamate + Oxygen <=> 2-Hydroxy-6-ketononatrienedioate (R06788)
Glyoxylic acid + Hydrogen ion + NADPH + Glycolate <=> Glycolic acid + NADP (R00465; PMID 22102590, 21988831)
2-Hydroxy-6-ketononatrienedioate + Water <=> 2-Hydroxy-2,4-pentadienoate + Fumaric acid (R06789)
2,5-Dichloro-carboxymethylenebut-2-en-4-olide + Water <=> 2,5-Dichloro-4-oxohex-2-enedioate (R06835)
Trans-4-Carboxymethylenebut-2-en-4-olide + Water <=> 2-Maleylacetate (R06838)
Quinate + NADP <=> 3-Dehydroquinate + NADPH + Hydrogen ion (R06846)
Shikimic acid + NAD <=> 3-Dehydro-shikimate + NADH + Hydrogen ion (R06847)
1,4-Dihydroxy-2-naphthoic acid + Phytyl diphosphate <=> 2-Phytyl-1,4-naphthoquinone + Carbon dioxide + Pyrophosphate (R06858)
2-Phytyl-1,4-naphthoquinone + S-Adenosylmethionine <=> Phylloquinone + S-Adenosylhomocysteine (R06859)
Bisphenol A + NADH + Hydrogen ion + Oxygen <=> 1,2-Bis(4-hydroxyphenyl)-2-propanol + NAD + Water (R06883)
2,2-Bis(4-hydroxyphenyl)-1-propanol + NADH + Hydrogen ion + Oxygen <=> 2,3-Bis(4-hydroxyphenyl)-1,2-propanediol + NAD + Water (R06888)
Hydrogen ion + Hydroxypyruvic acid + NADH => Glyceric acid + NAD (R01388; PMID 21988831)
1-Hydroxymethylnaphthalene + NAD <=> 1-Naphthaldehyde + NADH + Hydrogen ion (R06917)
(2-Naphthyl)methanol + NAD <=> 2-Naphthaldehyde + NADH + Hydrogen ion (R06927)
2-Ketobutyric acid + Coenzyme A <=> Propionyl-CoA + Formic acid (R06987)
(1R,2S)-Naphthalene 1,2-oxide + Glutathione <=> (1R)-Hydroxy-(2R)-glutathionyl-1,2-dihydronaphthalene (R07002)
(1S,2R)-Naphthalene 1,2-oxide + Glutathione <=> (1R)-Glutathionyl-(2R)-hydroxy-1,2-dihydronaphthalene (R07003)
(1S,2R)-Naphthalene 1,2-oxide + Glutathione <=> (1S)-Hydroxy-(2S)-glutathionyl-1,2-dihydronaphthalene (R07004)
Hydrogen ion + Hydroxypyruvic acid + NADPH => Glyceric acid + NADP (R01392; PMID 21988831)
1-Nitronaphthalene-7,8-oxide + Glutathione <=> 1-Nitro-7-hydroxy-8-glutathionyl-7,8-dihydronaphthalene (R07023)
1-Nitronaphthalene-7,8-oxide + Glutathione <=> 1-Nitro-7-glutathionyl-8-hydroxy-7,8-dihydronaphthalene (R07024)
1-Nitronaphthalene-5,6-oxide + Glutathione <=> 1-Nitro-5-hydroxy-6-glutathionyl-5,6-dihydronaphthalene (R07025)
1-Nitronaphthalene-5,6-oxide + Glutathione <=> 1-Nitro-5-glutathionyl-6-hydroxy-5,6-dihydronaphthalene (R07026)
2 Glutathione + 5(S)-Hydroperoxyeicosatetraenoic acid <=> Glutathione disulfide + 5-HETE + Water (R07034)
2 Glutathione + 15(S)-HPETE <=> Glutathione disulfide + 15(S)-HETE + Water (R07035)
Bromobenzene-3,4-oxide + Glutathione <=> 3,4-Dihydro-3-hydroxy-4-S-glutathionyl bromobenzene (R07069)
Bromobenzene-2,3-oxide + Glutathione <=> 2,3-Dihydro-2-S-glutathionyl-3-hydroxy bromobenzene (R07070)
Benzo[a]pyrene-4,5-oxide + Glutathione <=> 4,5-Dihydro-4-hydroxy-5-S-glutathionyl-benzo[a]pyrene (R07083)
Benzo[a]pyrene-7,8-diol + Glutathione <=> 7,8-Dihydro-7-hydroxy-8-S-glutathionyl-benzo[a]pyrene + Water (R07084)
glutaredoxin + 2 Glutathione => glutaredoxin + Glutathione disulfide (PMID 21988831)
2,2-Dichloroacetaldehyde + Glutathione <=> S-(2,2-Dichloro-1-hydroxy)ethyl glutathione (R07091)
1,1-Dichloroethylene epoxide + Glutathione <=> 2-(S-Glutathionyl)acetyl chloride + Hydrochloric acid (R07092)
2,2-Dichloroacetaldehyde + Glutathione <=> S-(2-Chloroacetyl)glutathione + Hydrochloric acid (R07093)
2-(S-Glutathionyl)acetyl chloride + Glutathione <=> 2-(S-Glutathionyl)acetyl glutathione + Hydrochloric acid (R07094)
Trichloroethene + Glutathione <=> S-(1,2-Dichlorovinyl)glutathione + Hydrochloric acid (R07100)
Chloral hydrate + NADH + Hydrogen ion <=> Trichloroethanol + NAD + Water (R07105)
1,2-Dibromoethane + Glutathione + Hydrogen ion <=> Glutathione episulfonium ion + 2 Hydrobromic acid (R07113)
2-Bromoacetaldehyde + Glutathione <=> S-(Formylmethyl)glutathione + Hydrobromic acid (R07116)
3-Dehydro-L-gulonate + Adenosine triphosphate <=> 3-Dehydro-L-gulonate 6-phosphate + ADP (R07127)
5-Methyltetrahydrofolic acid + NAD <=> 5,10-Methylene-THF + NADH + Hydrogen ion (R07168)
Dimethylallylpyrophosphate + NADP + Water <=> 1-Hydroxy-2-methyl-2-butenyl 4-diphosphate + NADPH + Hydrogen ion (R07219)
S-Adenosylmethionine + rRNA <=> S-Adenosylhomocysteine + rRNA containing N6-methyladenine (R07232)
S-Adenosylmethionine + rRNA <=> S-Adenosylhomocysteine + rRNA containing N1-methylguanine (R07233)
S-Adenosylmethionine + rRNA <=> S-Adenosylhomocysteine + rRNA containing N2-methylguanine (R07234)
2-Succinylbenzoyl-CoA <=> 1,4-Dihydroxy-2-naphthoyl-CoA + Water (R07263)
Adenosine triphosphate + Cobinamide <=> Triphosphate + Adenosyl cobinamide (R07268)
D-Ribulose 5-phosphate <=> 3,4-Dihydroxy-2-butanone-4-P + Formic acid (R07281)
2 Phosphatidylglycerol <=> Cardiolipin + Glycerol (R07390)
2-Oxo-4-methylthiobutanoic acid + L-Glutamate <=> L-Methionine + alpha-Ketoglutarate (R07396)
Adenosine triphosphate + 5-Aminoimidazole ribonucleotide + Hydrogen carbonate <=> ADP + Phosphate + 5-Carboxyamino-1-(5-phospho-D-ribosyl)imidazole + 5-carboxyamino-1-(5-phospho-D-ribosyl)imidazole (R07404)